Target: STON1
Organism: Homo sapiens
Identifier: Q9Y6Q2
Protein name: Stonin-1

Regulation collected from pathway and interaction resources:
Signalling regulators without a cited paper, each activates STON1: CDK4, STK17A, UHMK1 [Wang]

Intercellular roles and location: intracellular